Gse1: innate immunity interactions
Curated in InnateDB. Organism: Mus musculus.

- Tal1 interacts with Gse1 (physical association; Gse1 dna). chromatin immunoprecipitation assay, hematopoietic progenitor cell, hematopoietic cell line, PMID 19346495